Caption: Figure 7. Signaling pathways of members of the Rab subfamily regulating vesicular transport for the control of intestinal epithelial homeostasis. Cartoons depicting molecular mechanisms employed by the Rab subfamily to control intestinal epithelial barrier integrity. Arrows indicate activation and lines with bars inhibition. Each color represents a separate pathway. Question marks indicate known outcomes by yet undefined mechanisms. For details see text.
Paper: Small GTPases of the Ras superfamily regulate intestinal epithelial homeostasis and barrier function via common and unique mechanisms. Alí Francisco Citalán-Madrid, et al. Tissue Barriers. 2013 Dec 1;1(5):e26938. PMC3942330
Pathway figure: Small GTPases of the Ras superfamily regulate intestinal epithelial homeostasis and barrier function via common and unique mechanisms
